Organism: Homo sapiens
Source: CollecTRI2
Regulator class: DNA-binding transcription factor
Content: signed links from curated resources and from text mining of abstracts (ExTRI2); counts in brackets are statements of an increase or a decrease

Activated targets (2):
- G6PC1 (glucose-6-phosphatase catalytic subunit 1): ExTRI2; PMID 26232096
- PCK1 (phosphoenolpyruvate carboxykinase 1): ExTRI2; PMID 26232096

Repressed targets (9):
- BNIP3 (BCL2 interacting protein 3): ExTRI2; PMID 26232096
- FITM2 (fat storage inducing transmembrane protein 2): ExTRI2; PMID 26232096
- GYS2 (glycogen synthase 2): ExTRI2; PMID 26232096
- INSR (insulin receptor): ExTRI2; PMID 26232096
- LPIN2 (lipin 2): ExTRI2; PMID 26232096
- MAP2K6 (mitogen-activated protein kinase kinase 6): ExTRI2; PMID 26232096
- NAMPT (nicotinamide phosphoribosyltransferase): ExTRI2; PMID 26232096
- PPARGC1A (PPARG coactivator 1 alpha): ExTRI2; PMID 26232096
- SLC2A2 (solute carrier family 2 member 2): ExTRI2; PMID 26232096

Regulator: ZFP69 (ZFP69 zinc finger protein)
